# T-cell leukemia/lymphoma 1B
KEGG ortholog K16836
Symbol: TCL1B

Pathways
- PI3K-Akt signaling pathway (map04151)

Genes in model organisms
- Homo sapiens (human): TCL1B
- Mus musculus (house mouse): Tcl1b1, Tcl1b4, Tcl1b2

References
- Teitell MA. The TCL1 family of oncoproteins: co-activators of transformation. Nat Rev Cancer 5:640-8 (2005) PMID:16056259
